Organism: Bos taurus
Type: enzyme
General function: Energy production and conversion

Associated metabolites
Heme

Protein: Cytochrome b (gene cytb, UniProt Q6E7R7, BMDBP01495)